Different pathways are involved in advanced glycation end-product formation
The RAGE/multiligand axis: a new actor in tumor biology. Armando Rojas, et al. Biosci Rep. 2022 Jul 29;42(7):BSR20220395. PMC9251583, F1

AGEs are endogenously synthesized by a non-enzymatic reaction involving a glycation/condensation process between reducing sugars and the free amino group of different biomolecules to form Schiff bases, which are subsequently converted to Amadori products. Degradation of both Schiff bases (Nakimi pathway) and Amadori products (non-oxidative cleavage) renders the main intermediate compounds in the formation of AGEs. These highly reactive intermediates are also formed by other metabolic intermediates
